# Bifunctional lysine-specific demethylase and histidyl-hydroxylase MINA (gene MINA, UniProt Q8IUF8, HMDBP11829, locus 3q11.2); also called 60S ribosomal protein L27a histidine hydroxylase, Histone lysine demethylase MINA, MYC-induced nuclear antigen, Mineral dust-induced gene protein, Nucleolar protein 52, Ribosomal oxygenase MINA, ROX

Organism: Homo sapiens
EC: 1.14.11.79
Specific function: Oxygenase that can act as both a histone lysine demethylase and a ribosomal histidine hydroxylase. Is involved in the demethylation of trimethylated 'Lys-9' on histone H3 (H3K9me3), leading to an increase in ribosomal RNA expression. Also catalyzes the hydroxylation of 60S ribosomal protein L27a on 'His-39'. May play an important role in cell growth and survival. May be involved in ribosome biogenesis, most likely during the assembly process of pre-ribosomal particles.

## Reactions
L-histidine-[60S ribosomal protein L27a] + Oxoglutaric acid + Oxygen = (3S)-3-hydroxy-L-histidine-[60S ribosomal protein L27a] + Succinic acid + CO(2) (experimental data)

## Associated metabolites
Oxoglutaric acid; Oxygen; Succinic acid

## Gene Ontology
Biological process: ribosome biogenesis
Cellular component: cytoplasm; nucleolus